Stachyose + H2O <=> Manninotriose + D-Fructose
KEGG reaction R06101

[Equation]
Stachyose + H2O <=> Manninotriose + D-Fructose

[Compounds]
- H2O (C00001, H2O)
- D-Fructose (C00095, C6H12O6)

[Enzymes]
- beta-fructofuranosidase (EC 3.2.1.26)

[Comment]
- Same as: R03635
